A glycan

Properties
* Mass: 632.6 (Cer)
* Composition: (Gal)2 (Glc)1 (LRha)1 (Cer)1

The glycan described above: II3Rha-Gb3-Cer
KEGG glycan G06982
Also called: (Gal)2 (Glc)1 (LRha)1 (Cer)1

Cross-references
* CCSD
* GlyTouCan: G97985RR
* JCGGDB: JCGG-STR001488
